ELF3 (Homo sapiens): relations recorded in Comparative Toxicogenomics Database
This database curates links between chemicals and genes. Its gene-to-gene pairs are inferred by rule, often only because both genes are linked to the same chemical, so the cited papers may not show a direct effect.

ELF3 controls expression of COL2A1 [PMID 34250664]; MMP13 [PMID 34250664]; SOX9 [PMID 34250664].
ELF3 has its expression controlled by ESR2 [PMID 19059307]; IL1A; NOG [PMID 27188386]; TGFB1 [PMID 30165855].
ELF3 is affected by (-)-demecolcine [PMID 23649840]; 17beta-estradiol [PMID 16202921, 20404318, 30165855, 31614463]; 2,3,7,8-tetrachlorodibenzodioxine [PMID 12377990, 15345368, 20106945, 21632981, 24058054, 32109520 and 1 more]; 4-hydroxyphenyl retinamide [PMID 15059897, 16671099, 28973697]; 5-aza-2'-deoxycytidine [PMID 23300844]; Resveratrol [PMID 23557933]; S-(1,2-dichlorovinyl)-L-cysteine [PMID 35811015]; Vincristine [PMID 23649840]; Zinc deficiency [PMID 18593933]; afimoxifene [PMID 16849584]; all-trans-retinoic acid [PMID 15059897, 16604517, 23830798]; antimonite [PMID 32076005]; aristolochic acid A [PMID 33212167]; arsenite(3-) [PMID 32076005]; benzo[a]pyrene [PMID 14625279, 20106945, 21632981, 22228805, 22316170, 27901495]; bis(2-chloroethyl) sulfide [PMID 15674844, 25102026]; cadmium atom [PMID 31082426]; calcitriol [PMID 16002434, 21592394, 26485663]; cannabidiol [PMID 33244087]; carbamazepine [PMID 24752500]; cisplatin [PMID 23300844, 27392435]; copper(II) sulfate [PMID 19549813]; cyclosporin A [PMID 25562108]; diclofenac [PMID 24752500]; diethylstilbestrol [PMID 15289156, 19371625].
ELF3 is affected by dorsomorphin [PMID 27188386]; doxorubicin [PMID 29803840]; entinostat [PMID 26272509, 27188386]; ethanol [PMID 23378141, 29432896]; ethyl methanesulfonate [PMID 23649840]; folic acid [PMID 23378141]; formaldehyde [PMID 23649840, 28937961]; hydroquinone [PMID 23416264]; leflunomide [PMID 28988120]; lipopolysaccharide [PMID 35811015]; medroxyprogesterone acetate [PMID 18497975]; mercury dibromide [PMID 27188386]; methylmercury chloride [PMID 20181659, 28001369, 34954246]; naphthoquinone [PMID 23811387]; panobinostat [PMID 26272509, 27188386]; paracetamol [PMID 21420995]; perfluorononanoic acid [PMID 32588087]; perfluorooctane-1-sulfonic acid [PMID 32588087, 36864359]; perfluorooctanoic acid [PMID 32588087]; phenobarbital [PMID 19159669]; phenylmercury acetate [PMID 26272509, 27188386]; progesterone [PMID 18497975]; quercetin [PMID 21632981]; raloxifene hydrochloride [PMID 16202921, 19059307]; silicon dioxide [PMID 25895662].
ELF3 is affected by sodium arsenite [PMID 12634122, 29361514]; sulforaphane [PMID 31838189]; tamoxifen [PMID 19059307]; testosterone [PMID 21592394, 33359661]; thapsigargin [PMID 22378314]; trichostatin A [PMID 24935251, 26272509, 27188386]; triclosan [PMID 30510588]; tunicamycin [PMID 22378314]; urethane [PMID 28818685]; valproic acid [PMID 23179753, 24383497, 24935251, 26272509, 27188386, 29154799]; vorinostat [PMID 34250664].